# 2-deoxy-D-ribose 1-phosphate 1,5-phosphomutase
KEGG reaction R02749

[Equation]
2-Deoxy-D-ribose 1-phosphate <=> 2-Deoxy-D-ribose 5-phosphate

[Compounds]
  2-Deoxy-D-ribose 1-phosphate (C00672, C5H11O7P)
  2-Deoxy-D-ribose 5-phosphate (C00673, C5H11O7P)

[Substrate-product pairs]
  2-Deoxy-D-ribose 1-phosphate / 2-Deoxy-D-ribose 5-phosphate (RC00408)

[Pathways]
  Pentose phosphate pathway (map00030)
  Metabolic pathways (map01100)

[Enzymes]
  phosphopentomutase (EC 5.4.2.7)

[Orthologs]
  phosphopentomutase (deoB, K01839): E. coli yhfW, deoB
  phosphoglucomutase / phosphopentomutase (PGM2, K15779): human PGM2
  phosphopentomutase (ppm, K22199)

[Comment]
  intermediate (see)

[Cross-references]
  RHEA: 27661
